Wnt signaling pathway
Natural compounds targeting major cell signaling pathways: a novel paradigm for osteosarcoma therapy. Pablo Angulo, et al. J Hematol Oncol. 2017;10:10. PMC5219787, F3

Wnt signaling pathway. a In the absence of the Wnt glycoprotein, β-catenin is degraded after being ubiquitinated and phosphorylated by the destruction complex. Target genes in the nucleus are not activated. b In the presence of Wnt, the glycoprotein binds to the extracellular transmembrane Frizzled receptor family (Fz and LRP5/6). Thereafter, the signal activates the protein Dishevelled (Dsh/DV1) in the cytoplasm. This binding results in disrupting the β-catenin destruction complex of various proteins including: axin, casein kinase 1α, adenomatous polyposis coli (APC), protein phosphatase 2A (PP2A), and glycogen synthase kinase 3 (GSK–3β). β-catenin translocates to nucleus where it can act as transcriptional coactivator of transcription factors of TCF/LEF family. Resveratrol and apigenin decrease protein expression of β-catenin

Text mining of the figure suggests these Homo sapiens genes: LRP6, LRP5, GSK3B, APC, CAT
